Pathway: alpha-ribazole biosynthesis
Organism: Escherichia coli O157:H7 (strain EC4115 / EHEC)

Class: Nucleoside biosynthesis

Sub-pathway: alpha-ribazole from 5,6-dimethylbenzimidazole
Step 1 of 2: Nicotinate-nucleotide--dimethylbenzimidazole phosphoribosyltransferase, gene cobT (ECH74115_2836), UniProt B5YSS0, EC 2.4.2.21
  5,6-dimethylbenzimidazole + nicotinate beta-D-ribonucleotide = alpha-ribazole 5'-phosphate + nicotinate + H(+) [RHEA:11196]
  Evidence for the pathway: by sequence model
